Glycan: (Gal)3 (GlcNAc)5 (LFuc)1 (Man)3 (Asn)1
KEGG glycan G11922

Properties:
  Mass: 2135 (Asn)
  Composition: (Gal)3 (GlcNAc)5 (LFuc)1 (Man)3 (Asn)1

Cross-references:
  CCSD
  GlyTouCan: G16961BB
  JCGGDB: JCGG-STR020962
